4-(4-hydroxyphenoxy)-L-phenylalanine (cpd22946) in ModelSEED biochemistry

formula C15H15NO4, charge 0, mass 273.0; SMILES [NH3+][C@@H](Cc1ccc(Oc2ccc(O)cc2)cc1)C(=O)[O-]; InChIKey KKCIOUWDFWQUBT-AWEZNQCLSA-N

Synonyms: O-(4-hydroxyphenyl)-L-tyrosine; L-thyronine; O-(4-Hydroxyphenyl)-L-tyrosine

MetaCyc CPD-11428

Formed in:
- 3-monoiodo-L-thyronine + Donor-H2 <=> H+ + I- + Acceptor + 4-(4-hydroxyphenoxy)-L-phenylalanine (rxn22326)
- 3'-T1 + Donor-H2 <=> H+ + I- + Acceptor + 4-(4-hydroxyphenoxy)-L-phenylalanine (rxn22330)